Novel Protein ADAMTS16 Promotes Gastric Carcinogenesis by Targeting IFI27 through the NFKb Signaling Pathway
The Novel Protein ADAMTS16 Promotes Gastric Carcinogenesis by Targeting IFI27 through the NF-κb Signaling Pathway. Tuoyang Li, et al. Int J Mol Sci. 2022 Oct;23(19):11022. PMC9570124, F6

Model for the mechanism of ADAMTS16 in the development of GC.

Text mining of the figure suggests these Homo sapiens genes: ADAMTS16, NFKBIA, RELA, SYT1, GORASP1, WNK1, NFKB1
